Dissimilatory Metabolism of Nitrogen Oxides in Bacteria: Comparative Reconstruction of Transcriptional Networks
Dissimilatory Metabolism of Nitrogen Oxides in Bacteria: Comparative Reconstruction of Transcriptional Networks. Dmitry A Rodionov, et al. PLoS Comput Biol. 2005 Oct;1(5):e55. PMC1274295, F1

The ammonification, denitrification, detoxification, nitrogen fixation, and nitrification pathways are shown by colored solid lines with genes names involved in the pathway. The dashed black line shows possible non-enzymatic interconversions of nitrogen oxides. The dotted line shows additional formation of NO and hydroxylamine during nitrite ammonification.

Possible Homo sapiens genes, matched automatically to the figure's text: IMMT, CPSF4, CTNNBL1, NOC2L, S100A8, S100A9, AMBP, CPOX, PTPN6
